Koduru2022 - Lactococcus lactis subsp. cremoris NZ9000 (BioModels MODEL2210190009): Exchange
Organism: Lactococcus cremoris subsp. cremoris NZ9000
127 reactions.

1. biomass equation LLA specific (biomass)
   0.0064 Polysaccharide units Lactis specific + 0.00074 DNA composition lactis specific + 0.00015 Lipoteichoic acid n16 with 0 38 ala and 062 gal + 0.119 peptidoglycan + 0.004201 Protein for biomass lactis specific v3 + 0.00329 RNA biosynthesis lactis + 39.4 ATP + 0.000138 Cardiolipin lactis specific + 0.0002 Coenzyme_A + 9.6e-05 diglucosyl 1 2 diacylglycerol + 39.4 H2O + 1.3e-05 1 lysyl phosphatidyl glycerol lactis specific + 1.3e-05 monoglucosyl 1 2 diacylglycerol + 0.002 Nicotinamide adenine dinucleotide + 6.1e-05 Phospatidylglycerol Lactis specific + 1e-05 5 6 7 8 Tetrahydrofolate + 1e-05 Thiamine_diphosphate + 0.0002 Undecaprenyl_diphosphate → 39.4 ADP + 39.4 H + 39.4 Phosphate  (cytoplasm)

Boundary reactions, extracellular, leaves the system: 2 Aminoethyl phosphonate; 2 hydroxy 3 methyl butanoate; 2 hydroxy 3 methyl pentanoate; L 2 hydroxyisocaproate; 2 methyl butanoic acid; 2_Methylbutanal; 2 methylpropanoic acid; 3 methylbutanoic acid; 3_methylbutanal; 4_Aminobutanoate; Acetate; Acetaldehyde; N Acetyl D galactosamine; N Acetyl D glucosamine; N Acetyl D mannosamine; (R)-Acetoin; 2_Oxoglutarate; D-Alanine; (R,R)-2,3-Butanediol; Benzaldehyde; cellobiose; Methanethiol; Choline; Citrate; CO2; Dihydroxyacetone; Diacetyl; Deoxyribose; Ethanol; Folate; Formate; D_Fructose; D_Galactose; Galactitol; Glycolaldehyde; D_Gluconate; Glycine_betaine; sn Glycerol 3 phosphate; Glycerol; Hypoxanthine; L_Lactate; Lactose; L_Malate; Maltose; D_Mannose; D_Methionine; D_Mannitol; NMN; O2; L_Ornithine; Phenylacetaldehyde; Phenylethyl_alcohol; Diphosphate; Putrescine; Pyruvate; D_Ribose; D-Sorbitol; D-Serine; Sulfate; Spermidine; Succinate; Sucrose; Trehalose; Uracil; Raffinose; xyloside; D-Glucosamine; Arabinose; D-Xylose; Chtn c; N-Acetylmuramate; strch; manntri; Kestose (2 fru, 1 glc inulin-type fructo-oligosaccharide); octa; Decanoate (n-C10:0); Dodecanoate (n-C12:0); ttdca; Hexadecanoate (n-C16:0); Hexadecenoate (n-C16:1); ocdca; ocdcea.

Boundary reactions, extracellular, both ways: 4_Aminobenzoate; Adenine; Fe2; Fe3; D-Glucose; Guanine; H2O; Hydrogen_sulfide; H; Mn2; Ammonium; Orotate; Phosphate; Thymidine; Xanthine; Zinc; L_Alanine; L_Arginine; L_Asparagine; L_Aspartate; L_Cysteine; L_Glutamine; L_Glutamate; Glycine; L_Histidine; L_Isoleucine; Inosine; L_Leucine; L_Lysine; L_Methionine; L_Phenylalanine; L_Proline; L_Serine; L_Threonine; L_Tryptophan; L_Tyrosine; L_Valine; Nicotinate; (R)-Pantothenate; Riboflavin; Thiamin.

Boundary reactions, cytoplasm, leaves the system: 4,5-dihydroxy-2,3-pentanedione; X; arabinan complex (Mtb).